*Alkaloid Biosynthesis I in Leishmania major strain Friedlin
Subsystem of OptFlux repository model iAC560, a genome-scale metabolic model of Leishmania major strain Friedlin. It holds 1 reaction and 2 genes.

- 2 Oxoglutarate + L Methionine <=> 2 keto 4 methylthiobutyrate + L Glutamate in the cytosol. tyrosine transaminase (EC 2.6.1.5), encoded by LmjF35.0820 or LmjF36.2360.